Pathway figure: CREB as an integrative signaling molecule involved in schizophrenia
Paper: cAMP Response Element-Binding Protein (CREB): A Possible Signaling Molecule Link in the Pathophysiology of Schizophrenia. Haitao Wang, et al. Front Mol Neurosci. 2018;11:255. PMC6125665, FIGURE 3
Text mining of the figure suggests these Homo sapiens genes: ATF2, CREM, CREB3, CREB1, CREB3L3, CREB3L1, CREB5, FMR1, ATF1, BDNF, CREB3L4, CREB3L2

Caption: CREB as an integrative signaling molecule involved in schizophrenia. Dopamine stimulates the phosphorylation of CREB through D1R-mediated cAMP/PKA pathway or inhibits it through the D2R-mediated cAMP/PKA pathway. The CREB may also affect neurotrophins (BDNF) and other protein expressions and susceptibility genes associated with schizophrenia. The GWAS indicated that gene sets related to calcium channels, activity-regulated cytoskeleton-associated scaffold protein, FMRP, PSD-95, NMDA receptor, and synaptic proteins were potential candidates altered in the schizophrenic patients. The CREB-induced dysregulation in neuronal signaling may lead to neurodevelopmental deficits followed by schizophrenic behavior.
